RHEA:31747: 3-oxo-5,6-dehydrosuberyl-CoA semialdehyde dehydrogenase

Enzyme classification: EC 1.2.1.91, 3-oxo-5,6-dehydrosuberyl-CoA semialdehyde dehydrogenase
Equation: 3-oxo-5,6-dehydrosuberyl-CoA semialdehyde + NADP(+) + H2O = 3-oxo-5,6-didehydrosuberyl-CoA + NADPH + 2 H(+)
Left side:
- 3-oxo-5,6-dehydrosuberyl-CoA semialdehyde [3,8-dioxooct-5-enoyl-CoA(4−)]: CHEBI:63257; formula C29H40N7O19P3S, charge -4; SMILES CC(C)(COP(=O)([O-])OP(=O)([O-])OC[C@H]1O[C@@H](n2cnc3c(N)ncnc32)[C@H](O)[C@@H]1OP(=O)([O-])[O-])[C@@H](O)C(=O)NCCC(=O)NCCSC(=O)CC(=O)CC=CCC=O
- NADP(+) [NADP(3−)]: CHEBI:58349; formula C21H25N7O17P3, charge -3; SMILES NC(=O)c1ccc[n+]([C@@H]2O[C@H](COP(=O)([O-])OP(=O)([O-])OC[C@H]3O[C@@H](n4cnc5c(N)ncnc54)[C@H](OP(=O)([O-])[O-])[C@@H]3O)[C@@H](O)[C@H]2O)c1
- H2O [water]: CHEBI:15377; formula H2O, charge 0; SMILES O
Right side:
- 3-oxo-5,6-didehydrosuberyl-CoA [3-oxo-5,6-dehydrosuberyl-CoA(5−)]: CHEBI:63255; formula C29H39N7O20P3S, charge -5; SMILES CC(C)(COP(=O)([O-])OP(=O)([O-])OC[C@H]1O[C@@H](n2cnc3c(N)ncnc32)[C@H](O)[C@@H]1OP(=O)([O-])[O-])[C@@H](O)C(=O)NCCC(=O)NCCSC(=O)CC(=O)CC=CCC(=O)[O-]
- NADPH [NADPH(4−)]: CHEBI:57783; formula C21H26N7O17P3, charge -4; SMILES NC(=O)C1=CN([C@@H]2O[C@H](COP(=O)([O-])OP(=O)([O-])OC[C@H]3O[C@@H](n4cnc5c(N)ncnc54)[C@H](OP(=O)([O-])[O-])[C@@H]3O)[C@@H](O)[C@H]2O)C=CC1
- 2 x H(+) [hydron]: CHEBI:15378; formula H, charge 1; SMILES [H+]
Reaction SMILES (left to right): [H]C(=O)CC([H])=C([H])CC(=O)CC(=O)SCCNC(=O)CCNC(=O)[C@H](O)C(C)(C)COP(=O)([O-])OP(=O)([O-])OC[C@H]1O[C@@H](N2C=NC3=C2N=CN=C3N)[C@H](O)[C@@H]1OP(=O)([O-])[O-].NC(=O)C1=CC=C[N+]([C@@H]2O[C@H](COP(=O)([O-])OP(=O)([O-])OC[C@H]3O[C@@H](N4C=NC5=C4N=CN=C5N)[C@H](OP(=O)([O-])[O-])[C@@H]3O)[C@@H](O)[C@H]2O)=C1.[H]O[H]>>[H]C(CC(=O)[O-])=C([H])CC(=O)CC(=O)SCCNC(=O)CCNC(=O)[C@H](O)C(C)(C)COP(=O)([O-])OP(=O)([O-])OC[C@H]1O[C@@H](N2C=NC3=C2N=CN=C3N)[C@H](O)[C@@H]1OP(=O)([O-])[O-].NC(=O)C1=CN([C@@H]2O[C@H](COP(=O)([O-])OP(=O)([O-])OC[C@H]3O[C@@H](N4C=NC5=C4N=CN=C5N)[C@H](OP(=O)([O-])[O-])[C@@H]3O)[C@@H](O)[C@H]2O)C=CC1.[H+].[H+]
Status: approved, chemically balanced.
Cross-references: MetaCyc RXNMETA-12672

Enzymes curated in Swiss-Prot (1 proteins, 1 organisms):
- Escherichia coli (strain K12): paaZ, Bifunctional protein PaaZ (P77455; experimental; PMID:21296885)

Literature: PMID:12846838, PMID:9748275, PMID:20660314
